Reaction: Coumermycin D + 2 5-Methyl-pyrrole-2-carboxyl-[pcp] <-> Coumermycin A1 (SABIO-RK)